4-Chloronitrobenzene (cpd10155) in ModelSEED biochemistry

formula C6H4ClNO2, charge 0, mass 157.0; SMILES O=[N+]([O-])c1ccc(Cl)cc1; InChIKey CZGCEKJOLUNIFY-UHFFFAOYSA-N

Synonyms: 1-Chloro-4-nitrobenzene; 1-chloro-4-nitrobenzene

KEGG C14456; MetaCyc CPD-9154

Consumed in:
- NADPH + H+ + 4-Chloronitrobenzene => H2O + NADP + 1-chloro-4-nitrosobenzene (rxn25180)
- 2 NADPH + 2 H+ + 4-Chloronitrobenzene => H2O + 2 NADP + 1-chloro-4-hydroxylaminobenzene (rxn46231)